Pathway: pyridoxal 5'-phosphate biosynthesis
Organism: Staphylococcus aureus (strain JH9)

Class: Cofactor biosynthesis

Member: Pyridoxal 5'-phosphate synthase subunit PdxS, gene pdxS (SaurJH9_0541), UniProt A5IQ72, EC 4.3.3.6
  aldehydo-D-ribose 5-phosphate + D-glyceraldehyde 3-phosphate + L-glutamine = pyridoxal 5'-phosphate + L-glutamate + phosphate + 3 H2O + H(+) [RHEA:31507]
  Function: Catalyzes the formation of pyridoxal 5'-phosphate from ribose 5-phosphate (RBP), glyceraldehyde 3-phosphate (G3P) and ammonia. The ammonia is provided by the PdxT subunit. Can also use ribulose 5-phosphate and dihydroxyacetone phosphate as substrates, resulting from enzyme-catalyzed isomerization of RBP and G3P, respectively.
  Evidence for the pathway: by sequence model
Member: Pyridoxal 5'-phosphate synthase subunit PdxT, gene pdxT (SaurJH9_0542), UniProt A5IQ73, EC 4.3.3.6, 3.5.1.2
  aldehydo-D-ribose 5-phosphate + D-glyceraldehyde 3-phosphate + L-glutamine = pyridoxal 5'-phosphate + L-glutamate + phosphate + 3 H2O + H(+) [RHEA:31507]
  L-glutamine + H2O = L-glutamate + NH4(+) [RHEA:15889]
  Function: Catalyzes the hydrolysis of glutamine to glutamate and ammonia as part of the biosynthesis of pyridoxal 5'-phosphate. The resulting ammonia molecule is channeled to the active site of PdxS.
  Evidence for the pathway: by sequence model
